KASH5 (Homo sapiens): relations recorded in Comparative Toxicogenomics Database

KASH5 is affected by N-methyl-4-phenylpyridinium [PMID 24810058]; benzo[a]pyrene [PMID 27901495]; ethylparaben [PMID 37690743]; paracetamol [PMID 22230336]; valproic acid [PMID 29154799].